aldose 1-epimerase
Rhea reaction RHEA:63336

Enzyme classification: EC 5.1.3.3, aldose 1-epimerase
Equation: alpha-D-xylose = beta-D-xylose
Left side:
- alpha-D-xylose [α-D-xylose]: CHEBI:28518; formula C5H10O5, charge 0; SMILES O[C@@H]1[C@@H](O)[C@@H](O)OC[C@H]1O
Right side:
- beta-D-xylose [β-D-xylose]: CHEBI:28161; formula C5H10O5, charge 0; SMILES O[C@@H]1[C@@H](O)[C@H](O)OC[C@H]1O
Reaction SMILES (left to right): O[C@@H]1[C@@H](O)[C@@H](O)OC[C@H]1O>>O[C@@H]1[C@@H](O)[C@H](O)OC[C@H]1O
Status: approved, chemically balanced.
Gene Ontology function: GO:0004034 aldose 1-epimerase activity

Literature: PMID:9778377, PMID:12717027
